Reaction: H2O + 4-Methylumbelliferyl-2-deoxy-2-difluoroacetamido-beta-D-glucopyranoside <-> 4-Methylumbelliferone + 2-Deoxy-2-difluoroacetamido-beta-D-glucopyranoside (SABIO-RK)
MetaNetX Reaction: MNXR129622

Streptococcus pyogenes: mannosyl-glycoprotein endo-beta-N-acetylglucosaminidase (EC 3.2.1.96). Source: Functional analysis of a group A streptococcal glycoside hydrolase Spy1600 from family 84 reveals it is a beta-N-acetylglucosaminidase and not a hyaluronidase (PMID 16822234).
  - H2O + 4-Methylumbelliferyl-2-deoxy-2-difluoroacetamido-beta-D-glucopyranoside => 2-Deoxy-2-difluoroacetamido-beta-D-glucopyranoside + 4-Methylumbelliferone; rate law Michaelis-Menten; recombinant; pH 7.6, 37 °C; concentration(unknown compound) 0.01 mg/ml, Vmax 1e-05 ± 5e-07 mol s^-1 g^-1, concentration(4-Methylumbelliferyl-2-deoxy-2-difluoroacetamido-beta-D-glucopyranoside) 0.0007 to 0.0037 M, Km(4-Methylumbelliferyl-2-deoxy-2-difluoroacetamido-beta-D-glucopyranoside) 0.01407 ± 0.0007 M, Vmax/Km(4-Methylumbelliferyl-2-deoxy-2-difluoroacetamido-beta-D-glucopyranoside) 0.0006667 l g^-1 s^-1